Curated chemical-gene interactions, Comparative Toxicogenomics Database
Organism: Homo sapiens

The compound results in decreased expression of protein:
- BCL2, BID, CHUK, RELA (PMID 23850732)

The compound results in increased cleavage of protein:
- CASP3, CASP9, PARP1 (PMID 23850732)

The compound affects the localization of protein:
- BAX, CYCS (PMID 23850732)

The compound results in increased expression of protein:
- FAS (PMID 23850732)

Interactions in context:
- [the compound results in increased expression of FAS protein] which results in increased cleavage of CASP3 protein (PMID 23850732)
- [the compound results in increased expression of FAS protein] which results in increased cleavage of CASP9 protein (PMID 23850732)
- the compound inhibits the reaction [1,10-phenanthroline deficiency results in increased activity of HIF1A protein] (PMID 19091749)
- the compound inhibits the reaction [Oxygen deficiency results in increased activity of HIF1A protein] (PMID 19091749)
- the compound results in decreased phosphorylation of and results in decreased activity of STAT3 protein (PMID 23850732)
- the compound results in decreased phosphorylation of and results in decreased activity of STAT5A protein (PMID 23850732)
- the compound results in decreased phosphorylation of and results in decreased activity of STAT6 protein (PMID 23850732)

Compound: alpinumisoflavone (MeSH C000154)
